Polypeptide chain elongation in Burkholderia mallei (strain ATCC 23344)

Class: Protein biosynthesis

Member: Elongation factor P, gene efp (BMA0550), UniProt Q62LS3
  Location: Cytoplasm
  Function: Involved in peptide bond synthesis. Stimulates efficient translation and peptide-bond synthesis on native or reconstituted 70S ribosomes in vitro. Probably functions indirectly by altering the affinity of the ribosome for aminoacyl-tRNA, thus increasing their reactivity as acceptors for peptidyl transferase.
  Evidence for the pathway: by sequence model
